Reaction: malonyl-CoA (MNXM1106093) + 5 (S)-methylmalonyl-CoA (MNXM1107904) + 11 H(+) (MNXM1) + 5 NADPH (MNXM738702) = 10-deoxymethynolide (MNXM1363837) + 6 CO2 (MNXM13) + 5 NADP(+) (MNXM5) + 6 CoA (MNXM727276) + 2 H2O (WATER)
Mass and charge balanced.
Compounds:
- malonyl-CoA (MNXM1106093; chebi:57384), C24H33N7O19P3S, charge -5, SMILES CC(C)(COP(=O)([O-])OP(=O)([O-])OC[C@H]1O[C@@H](N2C=NC3=C2N=CN=C3N)[C@H](O)[C@@H]1OP(=O)([O-])[O-])[C@@H](O)C(=O)NCCC(=O)NCCSC(=O)CC(=O)[O-]
- (S)-methylmalonyl-CoA (MNXM1107904; chebi:57327), C25H35N7O19P3S, charge -5, SMILES C[C@@H](C(=O)[O-])C(=O)SCCNC(=O)CCNC(=O)[C@H](O)C(C)(C)COP(=O)([O-])OP(=O)([O-])OC[C@H]1O[C@@H](N2C=NC3=C2N=CN=C3N)[C@H](O)[C@@H]1OP(=O)([O-])[O-]
- H(+) (MNXM1; mnx:PROTON), H, charge 1, SMILES [H+]
- NADPH (MNXM738702; chebi:57783), C21H26N7O17P3, charge -4, SMILES NC(=O)C1=CN([C@@H]2O[C@H](COP(=O)([O-])OP(=O)([O-])OC[C@H]3O[C@@H](N4C=NC5=C4N=CN=C5N)[C@H](OP(=O)([O-])[O-])[C@@H]3O)[C@@H](O)[C@H]2O)C=CC1
- 10-deoxymethynolide (MNXM1363837; chebi:29461), C17H28O4, charge 0, SMILES CC[C@H]1OC(=O)[C@H](C)[C@@H](O)[C@@H](C)C[C@@H](C)C(=O)/C=C/[C@H]1C
- CO2 (MNXM13; chebi:16526), CO2, charge 0, SMILES O=C=O
- NADP(+) (MNXM5; chebi:58349), C21H25N7O17P3, charge -3, SMILES NC(=O)C1=CC=C[N+]([C@@H]2O[C@H](COP(=O)([O-])OP(=O)([O-])OC[C@H]3O[C@@H](N4C=NC5=C4N=CN=C5N)[C@H](OP(=O)([O-])[O-])[C@@H]3O)[C@@H](O)[C@H]2O)=C1
- CoA (MNXM727276; chebi:57287), C21H32N7O16P3S, charge -4, SMILES CC(C)(COP(=O)([O-])OP(=O)([O-])OC[C@H]1O[C@@H](N2C=NC3=C2N=CN=C3N)[C@H](O)[C@@H]1OP(=O)([O-])[O-])[C@@H](O)C(=O)NCCC(=O)NCCS
- H2O (WATER; mnx:WATER), H2O, charge 0, SMILES [H]O[H]

The same reaction in each source database:
- KEGG: 5 (S)-Methylmalonyl-CoA + Malonyl-CoA + 5 NADPH + 5 H+ <=> 10-Deoxymethynolide + 6 CoA + 6 CO2 + 5 NADP+ + 2 H2O
- MetaCyc: malonyl-CoA + 5 (S)-methylmalonyl-CoA + 5 NADPH + 11 H+ => 10-deoxymethynolide + 6 coenzyme A + 6 CO2 + 2 H2O + 5 NADP+
- Rhea: 5 (S)-methylmalonyl-CoA + malonyl-CoA + 5 NADPH + 11 H(+) = 10-deoxymethynolide + 6 CO2 + 5 NADP(+) + 6 CoA + 2 H2O

Names: (2S)-methylmalonyl-CoA:malonyl-CoA malonyltransferase (10-deoxymethynolide forming); 10-deoxymethynolide syntase
EC numbers: 2.3.1.239 (10-deoxymethynolide syntase)
Source identifiers: KEGG R06458, MetaCyc RXN-15103, Rhea 43056
MetaNetX MNXR110263
